MNXR139829: hydroxylamine oxidase (cytochrome)

Reaction: 2 H(+) (MNXM1) + nitroxyl (MNXM726496) + 2 Ferrocytochrome c (MNXM731957) = hydroxylamine (MNXM730229) + 2 Ferricytochrome c (MNXM731952)
Mass and charge balanced.
EC numbers: 1.7.3.6 (hydroxylamine oxidase (cytochrome))

The same reaction in each source database:
- KEGG R10913: Hydroxylamine + 2 Ferricytochrome c <=> Nitroxyl + 2 Ferrocytochrome c + 2 H+
